Diethylstilbestrol
Lepomis macrochirus, Comparative Toxicogenomics Database, MeSH D004054

Diethylstilbestrol results in increased activity of protein:
- ESR1 (PMID 24689804)
